Ganglioside GD3

SwissLipids class SLM:000489932.
Abbreviation: GD3
Parent class: Ganglioside
SMILES: O[C@H](*)[C@H](CO[*])NC(*)=O
ChEBI: CHEBI:88074
Lipid structures in the class: 130